Pathway: UMP biosynthesis via de novo pathway
Organism: Methylorubrum extorquens (strain CM4 / NCIMB 13688) (Methylobacterium extorquens)

Class: Pyrimidine metabolism

Sub-pathway: (S)-dihydroorotate from bicarbonate
Step 2 of 3: Aspartate carbamoyltransferase catalytic subunit, gene pyrB (Mchl_3635), UniProt B7KW98, EC 2.1.3.2
  carbamoyl phosphate + L-aspartate = N-carbamoyl-L-aspartate + phosphate + H(+) [RHEA:20013]
  Function: Catalyzes the condensation of carbamoyl phosphate and aspartate to form carbamoyl aspartate and inorganic phosphate, the committed step in the de novo pyrimidine nucleotide biosynthesis pathway.
  Evidence for the pathway: by sequence model

Sub-pathway: orotate from (S)-dihydroorotate (quinone route)
Step 1 of 1: Dihydroorotate dehydrogenase (quinone), gene pyrD (Mchl_2382), UniProt B7KZJ5, EC 1.3.5.2
  (S)-dihydroorotate + a quinone = orotate + a quinol [RHEA:30187]
  Cofactors: FMN
  Location: Cell membrane; Peripheral membrane protein
  Evidence for the pathway: by sequence model

Sub-pathway: UMP from orotate
Step 1 of 2: Orotate phosphoribosyltransferase, gene pyrE (Mchl_3518), UniProt B7KVD0, EC 2.4.2.10
  orotidine 5'-phosphate + diphosphate = orotate + 5-phospho-alpha-D-ribose 1-diphosphate [RHEA:10380]
  Cofactors: Mg(2+)
  Function: Catalyzes the transfer of a ribosyl phosphate group from 5-phosphoribose 1-diphosphate to orotate, leading to the formation of orotidine monophosphate (OMP).
  Evidence for the pathway: by sequence model
Step 2 of 2: Orotidine 5'-phosphate decarboxylase, gene pyrF (Mchl_1799), UniProt B7KUF7, EC 4.1.1.23
  orotidine 5'-phosphate + H(+) = UMP + CO2 [RHEA:11596]
  Function: Catalyzes the decarboxylation of orotidine 5'-monophosphate (OMP) to uridine 5'-monophosphate (UMP).
  Evidence for the pathway: by sequence model
